Pronephric glomerulus development enabled by kdm4c Drer
GO-CAM causal activity model. Organism: Danio rerio.

Activities:
1. activity of kdm4c [mutant phenotype: PMID 36012577]
   is causally upstream of or within pronephric proximal tubule morphogenesis [mutant phenotype: PMID 36012577]

2. activity of kdm4c [mutant phenotype: PMID 36012577]
   is causally upstream of or within pronephric glomerulus development [mutant phenotype: PMID 36012577]

Gene products: kdm4c